Organism: Burkholderia thailandensis (strain ATCC 700388 / DSM 13276 / CCUG 48851 / CIP 106301 / E264)

Sub-pathway: L-seryl-tRNA(Sec) from L-serine and tRNA(Sec)
Step 1 of 1: Serine--tRNA ligase, gene serS (BTH_I1565), UniProt Q2SY90, EC 6.1.1.11
  tRNA(Ser) + L-serine + ATP = L-seryl-tRNA(Ser) + AMP + diphosphate + H(+) [RHEA:12292]
  tRNA(Sec) + L-serine + ATP = L-seryl-tRNA(Sec) + AMP + diphosphate + H(+) [RHEA:42580]
  Location: Cytoplasm
  Function: Catalyzes the attachment of serine to tRNA(Ser). Is also able to aminoacylate tRNA(Sec) with serine, to form the misacylated tRNA L-seryl-tRNA(Sec), which will be further converted into selenocysteinyl-tRNA(Sec).
  Evidence for the pathway: by sequence model

Pathway: selenocysteinyl-tRNA(Sec) biosynthesis (aminoacyl-trna biosynthesis) in Burkholderia thailandensis (strain ATCC 700388 / DSM 13276 / CCUG 48851 / CIP 106301 / E264).
